cinchonidine
Homo sapiens, Comparative Toxicogenomics Database, MeSH C041622

Interactions in context:
- cinchonidine inhibits the reaction [SLC47A1 protein results in increased uptake of 1-Methyl-4-phenylpyridinium] (PMID 22419765)
- cinchonidine inhibits the reaction [SLC47A2 protein results in increased uptake of 1-Methyl-4-phenylpyridinium] (PMID 22419765)
